MNXR152231: RE3519

Reaction: (5Z,9E,14Z)-(8xi,11R,12S)-11,12-Epoxy-8-hydroxyicosa-5,9,14-trienoic acid + H2O = H(+) + (5Z,9E,14Z)-(8xi,11xi,12S)-8,11,12-trihydroxyicosa-5,9,14-trienoate
Mass and charge balanced.
Compounds:
- (5Z,9E,14Z)-(8xi,11R,12S)-11,12-Epoxy-8-hydroxyicosa-5,9,14-trienoic acid (MNXM1106147; keggC:C04849), C20H32O4, charge 0, SMILES CCCCC/C=C\CC1O[C@H]1/C=C/C(O)C/C=C\CCCC(=O)O
- H2O (WATER; mnx:WATER), H2O, charge 0, SMILES [H]O[H]
- H(+) (MNXM1; mnx:PROTON), H, charge 1, SMILES [H+]
- (5Z,9E,14Z)-(8xi,11xi,12S)-8,11,12-trihydroxyicosa-5,9,14-trienoate (MNXM737893; chebi:57448), C20H33O5, charge -1, SMILES CCCCC/C=C\C[C@@H](O)C(O)/C=C/C(O)C/C=C\CCCC(=O)[O-]
EC numbers: 3.3.2.7 (hepoxilin-epoxide hydrolase)

The same reaction in each source database:
- BiGG RE3519C (RE3519): (5Z,9E,12S,14Z)-8,11,12-trihydroxyicosa-5,9,14-trienoate = H2O H2O + (5Z,9E,14Z)-(8xi,11R,12S)-11,12-epoxy-8-hydroxyicosa-5,9,14-trienoate
- BiGG RE3519R (RE3519): (5Z,9E,12S,14Z)-8,11,12-trihydroxyicosa-5,9,14-trienoate = H2O H2O + (5Z,9E,14Z)-(8xi,11R,12S)-11,12-epoxy-8-hydroxyicosa-5,9,14-trienoate
- BiGG RE3519X (RE3519): (5Z,9E,12S,14Z)-8,11,12-trihydroxyicosa-5,9,14-trienoate = H2O H2O + (5Z,9E,14Z)-(8xi,11R,12S)-11,12-epoxy-8-hydroxyicosa-5,9,14-trienoate
- KEGG R04609 ((5Z,9E,14Z)-(8xi,11R,12S)-11,12-epoxy-8-hydroxyicosa-5,9,14-trienoate hydrolase): (5Z,9E,14Z)-(8xi,11R,12S)-11,12-Epoxy-8-hydroxyicosa-5,9,14-trienoic acid + H2O <=> (5Z,9E,14Z)-(8xi,11xi,12S)-8,11,12-Trihydroxyicosa-5,9,14-trienoate
